Organism: Homo sapiens

Regulation collected from pathway and interaction resources:
1. AR (Androgen receptor) regulates transcription of [this gene product] [DoRothEA-reviews, DoRothEA confidence A; PMID 17721441]
2. hsa-miR-15a-5p targets the mRNA of [this gene product] [miRecords; PMID 18362358]
3. hsa-miR-16 targets the mRNA of [this gene product] [miRecords; PMID 18362358]
4. Binding partners, no direction known: MDFI [HPRD, HuRI, IntAct, SPIKE; PMID 16189514, 25416956, 29892012, 32296183, 16713569]

Intercellular roles and location: intracellular

Target: ZNF559
Identifier: Q9BR84
Protein name: Zinc finger protein 559